Reaction: O2 + Reduced ferredoxin + Progesterone <-> H2O + Oxidized ferredoxin + 11beta-Hydroxyprogesterone (SABIO-RK)
Pathways: Steroid hormone biosynthesis
KEGG Reaction: R02218